Pathway figure: Essential (EAA) and nonessential (NEAA) amino acids utilized in the cell and the major pathways they are associated with
Paper: A Systematic Bioinformatic Analysis of the miRNA Pathway in Inborn Errors of Amino Acid Metabolism Disorders. Harun Bayrak, et al. Mol Syndromol. 2026 Mar 11;NA(NA). PMC13105711, F1

Caption: Essential (EAA) and nonessential (NEAA) amino acids utilized in the cell and the major pathways they are associated with. Created with BioRender.com
